N-(2-(5-methoxy-1H-indol-3-yl)ethyl)-3,5-di-tert-butyl-4-hydroxybenzamide
Homo sapiens, Comparative Toxicogenomics Database, MeSH C470989

Effects on cell and tissue processes:
- N-(2-(5-methoxy-1H-indol-3-yl)ethyl)-3,5-di-tert-butyl-4-hydroxybenzamide inhibits the reaction [Copper results in increased membrane lipid catabolic process], in Plasma (PMID 12153445)
